# References for The Pseudomonas Exotoxin A (P-ExoA) Family (TC 1.C.73)

Basso, P., M. Ragno, S. Elsen, E. Reboud, G. Golovkine, S. Bouillot, P. Huber, S. Lory, E. Faudry, and I. Attrée. (2017). Pseudomonas aeruginosa Pore-Forming Exolysin and Type IV Pili Cooperate To Induce Host Cell Lysis. MBio 8:.
Huber, P. (2022). ExlA: A New Contributor to Virulence. Front Cell Infect Microbiol 12: 929150.
Lugo MR. and Merrill AR. (2015). A comparative structure-function analysis of active-site inhibitors of Vibrio cholerae cholix toxin. J Mol Recognit. 28(9):539-52.
Méré, J., J. Morlon-Guyot, A. Bonhoure, L. Chiche, and B. Beaumelle. (2005). Acid-triggered membrane insertion of Pseudomonas exotoxin A involves an original mechanism based on pH-regulated tryptophan exposure. J. Biol. Chem. 280: 21194-21201.
Rasper, D.M. and A.R. Merrill. (1994). Evidence for the modulation of Pseudomonas aeruginosa exotoxin A-induced pore formation by membrane surface charge density. Biochemistry 33: 12981-12989.
Reboud, E., S. Bouillot, S. Patot, B. Béganton, I. Attrée, and P. Huber. (2017). Pseudomonas aeruginosa ExlA and Serratia marcescens ShlA trigger cadherin cleavage by promoting calcium influx and ADAM10 activation. PLoS Pathog 13: e1006579. [Epub: Ahead of Print]
Zalman, L.S. and B.J. Wisnieski. (1985). Characterization of the insertion of Pseudomonas exotoxin A into membranes. Infect. Immun. 50: 630-635.